OptFlux repository model iBif452: calcium
Organism: an organism that the file does not name
1 reaction and 1 gene.

1. calcium (Ca+2) transport out via proton antiport (periplasm) (CAabc3pp)
   ATP_C10H16N5O13P3 [cytosol] + H2O_H2O [cytosol] + Calcium_Ca [extraorganism] -> ADP_C10H15N5O10P2 [cytosol] + H+ [cytosol] + Phosphate_H3O4P [cytosol] + Calcium_Ca [cytosol]
   Genes: BIFADO_01443